Regulon: Lrp regulon
Species: Vibrio cholerae O395
Database: CollecTF
Regulator gene: Q9KQU4

Activated targets (1):
- VC0395_A2223: site CAGTATAAAAAACTA at NC_009457.1:2375035-2375049, Beta-gal reporter assay, EMSA, PMID 17501920
